# Glycylpeptide N-tetradecanoyltransferase (gene NMT1, UniProt Q96HI4, HMDBP10648, locus 17q21.31)

Organism: Homo sapiens
Type: enzyme
General function: Involved in glycylpeptide N-tetradecanoyltransferase activity
Specific function: Adds a myristoyl group to the N-terminal glycine residue of certain cellular proteins
Domains: NMT (PF01233), NMT_C (PF02799)

## Associated metabolites
Tetradecanoyl-CoA

## Gene Ontology
Function: n-acyltransferase activity; glycylpeptide n-tetradecanoyltransferase activity; acyltransferase activity; transferase activity, transferring acyl groups other than amino-acyl groups; transferase activity, transferring acyl groups; transferase activity; catalytic activity
Process: n-terminal protein myristoylation; n-terminal protein lipidation; protein amino acid lipidation; protein modification process; macromolecule modification; macromolecule metabolic process; metabolic process

## References
PMID 15489334